One subsystem of Ankrah2021 - Genome scale metabolic model of Drosophila gut microbe Lactobacillus brevis (BioModels MODEL2002040005), a genome-scale metabolic model of Levilactobacillus brevis: 1 reaction and 1 gene.

- ATP + L-Homoserine -> ADP + H+ + O-Phospho-L-homoserine in the cytoplasm. Homoserine kinase (EC 2.7.1.39), encoded by LbDm2_0445.

Subsystem: Threonine biosynthesis